ring 1,2-phenylacetyl-CoA epoxidase

Organism: Escherichia coli K-12

Subunits
Probable phenylacetic acid degradation NADH oxidoreductase paaE (paaE, UniProt P76081), EC 1.-.-.-. Involved in electron carrier activity. May be part of a multicomponent oxygenase involved in phenylacetyl-CoA hydroxylation.
Phenylacetic acid degradation protein paaA (paaA, UniProt P76077), EC 1.14.13.149. Involved in oxidoreductase activity. May be part of a multicomponent oxygenase involved in phenylacetyl-CoA hydroxylation.
Phenylacetic acid degradation protein paaC (paaC, UniProt P76079). Involved in oxidoreductase activity. May be part of a multicomponent oxygenase involved in phenylacetyl-CoA hydroxylation.
Phenylacetic acid degradation protein paaB (paaB, UniProt P76078). Secondary metabolites biosynthesis, transport and catabolism. May be part of a multicomponent oxygenase involved in phenylacetyl-CoA hydroxylation.

Reactions catalysed
Phenylacetyl-CoA + Hydrogen Ion + NADPH + Oxygen => Water + NADP + 2-(1,2-Epoxy-1,2-dihydrophenyl)acetyl-CoA